MNXR126355: L-arabinose transport via proton antiport (periplasm)

Reaction: PMF [side 1] + L-arabinose [side 2] = PMF [side 2] + L-arabinose [side 1]
Mass and charge balanced. Transport between compartments.
Compounds:
- PMF (MNXM01; mnx:PMF), H, charge 1, SMILES [H+]
- L-arabinose (MNXM1369602; chebi:17535), C5H10O5, charge 0, SMILES OC1OC[C@H](O)[C@H](O)[C@H]1O

The same reaction in each source database:
- Rhea 28947: L-arabinose(in) + H(+)(out) = L-arabinose(out) + H(+)(in)
- ModelSEED rxn08141 (L-arabinose transport via proton antiport (periplasm); ARBt3ipp; L-arabinose transport via proton antiport): H+ [outside] + L-Arabinose [inside] = H+ [inside] + L-Arabinose [outside]
